Published model iCB925: CoA Biosynthesis
Organism: an organism that the file does not name
1 reaction and 1 gene.
The model file names no subsystems; reactions are grouped by the subsystem or pathway that their identifiers have in BiGG, VMH, KEGG or MetaCyc, so a group may be only a fragment of its pathway.

1. 4'-Phosphopantothenate:L-cysteine ligase (PPNCL3), EC 6.3.2, 6.3.2.5
   4ppan + atp + cys-L -> 4ppcys + amp + h + ppi  (cytoplasm)
   Genes: Cbei_1143